Organisms with evidence: not recorded in this copy
Source: MetaCyc
The source copy stores no step order; order and directions below are inferred from shared metabolites.

Steps:
1. a [glycerolipid]-(4Z,7Z,10Z,13Z,16Z,19Z)-docosahexaenoate + H2O => (4Z,7Z,10Z,13Z,16Z,19Z)-docosahexaenoate + a glycerolipid + H+ (EC 3.1.1.4)
   no enzyme is linked to this step in the database
2. (4Z,7Z,10Z,13Z,16Z,19Z)-docosahexaenoate + oxygen => (14S)-HpDHA (EC 1.13.11.31)
   enzyme: docosahexaenoate (14S)-lipoxygenase, gene not recorded
3. (14S)-HpDHA => (13S,14S)-epoxy-maresin + H2O (EC 1.13.11.31)
   enzyme: (14S)-HpDHE hydrolase, gene not recorded
4. (13S,14S)-epoxy-maresin + H2O => maresin 1 (EC 3.3.2.10)
   no enzyme is linked to this step in the database
5. (13S,14S)-epoxy-maresin + H2O => maresin 2 (EC 3.3.2.10)
   enzyme: (13S,14S)-epoxy-maresin epoxide hydrolase, gene not recorded
   follows step 3

Pathway name: maresin biosynthesis

Identifier: PWY-8356
Pathway class: Specialized Pro-resolving Mediators Biosynthesis
Expected taxonomic range: Vertebrata
